SynGO synapse annotation of Snap47
GO-CAM causal activity model. Organism: Rattus norvegicus.
Rationale: Figure 10. Quantitative immunoelectron microscopy of SNAP47 immunolabeling in glutamatergic neurons of the rat hippocampus shows labeling on mossy fiber boutons and postsynaptic spines of CA3 pyramidal cells. Labeling for SNAP47 was present in most presynaptic terminals, but at a level lower than that detected in postsynaptic compartments. Fig 11. Ultrastructural localization of SNAP47 in axon terminals and dendrites of GABAergic INs of the mouse hippocampus gives similar result: expression in pre- and postsynaptic neurons 23/10/2017 Pim - In Fig.8/9 the authors show that SNAP47; SNAP-47 is present both pre- and postsynaptically in the Mossy Fiber Projection System of the rat (using ZnT3 and PSD95 as resp. pre and postsynaptic markers). In the mouse, SNAP47; SNAP-47 is predominantly located at the postsynapse (clearly different from the rat species).. Experimental description: M&M: +ambiguous + "In order to identify the precise subcellular localization of SNAP47 protein in mouse and rat hippocampal neuron, we combined freeze substitution, low temperature embedding and postembedding immunogold labeling". In text with Fig 10: we next examined the MF projection in the rat hippocampus. In text with Fig 11: Ultrastructural localization of SNAP47 in axon terminals and dendrites of GABAergic INs of the mouse hippocampus
Gene products: Snap47

Annotated activities:
1. activity of Snap47 [PMID 28751858]
   occurs in: presynaptic active zone (part of hippocampal mossy fiber to CA3 synapse) [PMID 28751858]